EC 2.4.1.10: levansucrase

Other names: sucrose 6-fructosyltransferase
Class: Transferases (EC 2.-.-.-) > Glycosyltransferases (EC 2.4.-.-) > Hexosyltransferases (EC 2.4.1.-)
Reaction catalysed:
- [6)-beta-D-fructofuranosyl-(2->](n) alpha-D-glucopyranoside + sucrose = [6)-beta-D-fructofuranosyl-(2->](n+1) alpha-D-glucopyranoside + D-glucose
Rhea reactions: [6)-beta-D-fructofuranosyl-(2->](n) alpha-D-glucopyranoside + sucrose = [6)-beta-D-fructofuranosyl-(2->](n+1) alpha-D-glucopyranoside + D-glucose (RHEA:13653)
Comments:
- Some other sugars can act as D-fructosyl acceptors.

Swiss-Prot proteins (17 in 14 organisms):
- Bacillus amyloliquefaciens (Bacillus velezensis): sacB (P21130)
- Bacillus subtilis (strain 168): sacB (P05655)
- Erwinia amylovora (Fire blight bacteria): lsc (Q46654)
- Fructilactobacillus sanfranciscensis (Lactobacillus sanfranciscensis): levS (Q70XJ9)
- Gluconacetobacter diazotrophicus (Acetobacter diazotrophicus): lsdA (Q43998)
- Lactobacillus gasseri: levG (D3WYW0)
- Pseudomonas savastanoi pv. glycinea (Pseudomonas syringae pv. glycinea): lscA (O52408), lscB (Q71RT3), lscC (Q93TM1)
- Pseudomonas savastanoi pv. phaseolicola (Pseudomonas syringae pv. phaseolicola): lsc (O68609)
- Pseudomonas syringae pv. actinidiae: lscbeta (A0A2V0R8Q9), lscgamma (A0A2V0R8Y2)
- Rahnella aquatilis (strain ATCC 33071 / DSM 4594 / JCM 1683 / NBRC 105701 / NCIMB 13365 / CIP 78.65): lsrA (O54435)
- Streptococcus mutans serotype c (strain ATCC 700610 / UA159): ftf (P11701)
- Streptococcus salivarius: ftf (Q55242)
- Zymomonas mobilis subsp. mobilis (strain ATCC 10988 / DSM 424 / LMG 404 / NCIMB 8938 / NRRL B-806 / ZM1): sacB (F8DT26)
- Zymomonas mobilis subsp. mobilis (strain ATCC 31821 / ZM4 / CP4): sacB (P0DJA3)
